Pathway: chorismate biosynthesis
Organism: Bacillus cereus (strain AH187)

Class: Metabolic intermediate biosynthesis

Sub-pathway: chorismate from D-erythrose 4-phosphate and phosphoenolpyruvate
Step 2 of 7: 3-dehydroquinate synthase, gene aroB (BCAH187_A1680), UniProt B7HL27, EC 4.2.3.4
  7-phospho-2-dehydro-3-deoxy-D-arabino-heptonate = 3-dehydroquinate + phosphate [RHEA:21968]
  Cofactors: Co(2+), Zn(2+), NAD(+)
  Location: Cytoplasm
  Function: Catalyzes the conversion of 3-deoxy-D-arabino-heptulosonate 7-phosphate (DAHP) to dehydroquinate (DHQ).
  Evidence for the pathway: by sequence model
Step 3 of 7: 3-dehydroquinate dehydratase, gene aroQ (BCAH187_A4329), UniProt B7HNW2, EC 4.2.1.10
  3-dehydroquinate = 3-dehydroshikimate + H2O [RHEA:21096]
  Evidence for the pathway: by sequence model
Step 4 of 7: Shikimate dehydrogenase (NADP(+)), gene aroE (BCAH187_A4467), UniProt B7HPN3, EC 1.1.1.25
  shikimate + NADP(+) = 3-dehydroshikimate + NADPH + H(+) [RHEA:17737]
  Evidence for the pathway: by sequence model
Step 5 of 7: Shikimate kinase, gene aroK (BCAH187_A4366), UniProt B7HPD4, EC 2.7.1.71
  shikimate + ATP = 3-phosphoshikimate + ADP + H(+) [RHEA:13121]
  Cofactors: Mg(2+)
  Location: Cytoplasm
  Evidence for the pathway: by sequence model
Step 6 of 7: 3-phosphoshikimate 1-carboxyvinyltransferase, gene aroA (BCAH187_A3000), UniProt B7HVH9, EC 2.5.1.19
  3-phosphoshikimate + phosphoenolpyruvate => 5-O-(1-carboxyvinyl)-3-phosphoshikimate + phosphate [RHEA:21256]
  Location: Cytoplasm
  Evidence for the pathway: by sequence model
